Pathway figure: Novel ligands and modulators of triggering receptor expressed on myeloid cells receptor family: 2015–2020 updates
Paper: Novel ligands and modulators of triggering receptor expressed on myeloid cells receptor family: 2015–2020 updates. Harbinder Singh, et al. Expert Opin Ther Pat. ;31(6):549-561. PMC8169545, F2
Candidate Homo sapiens genes, from OCR of the figure and alias matching: ADAM10, ADAM17, APOE, LPL, SYK

Caption: TREM-2 pathway: TREM-2 interacts with one of its ligands by extracellular binding domain, and signal is propagated by DAP10 and DAP12, that activates PI3K and Syk, respectively. Splitting of TREM-2 from its stalk region by ADAMs results in the production of sTREM-2 which further inhibits TREM-2 signaling. Various possible approaches to target TREM-2 are also shown.
